A KEGG ortholog group

## Functional classification
  KEGG Orthology (KO) > Brite Hierarchies > Protein families: signaling and cellular processes > Domain-containing proteins not elsewhere classified
  Domain-containing proteins not elsewhere classified > Pleckstrin homology (PH) domain-containing proteins > Grb-2 associated binder (Gab) family proteins

This ortholog is GRB2-associated-binding protein 3.
KEGG ortholog K23780
Symbol: GAB3

## Genes in model organisms
  Homo sapiens (human): GAB3
  Mus musculus (house mouse): Gab3
  Danio rerio (zebrafish): gab3

## References
  Wolf I et al. Gab3, a new DOS/Gab family member, facilitates macrophage differentiation. Mol Cell Biol 22:231-44 (2002) PMID:11739737
